Transport systems of one family in the Transporter Classification Database (Ribosomally synthesized protein/peptide toxins/agonists that target channels and carriers).

Conotoxin Vc7.2 of 74 aas and 1 TMS.
  Example: C-Vc7.2 of Conus victoriae (Queen Victoria cone)
  Protein: W4VS16 - Conotoxin Vc7.2 - Conus victoriae (Queen Victoria cone) - 1 TMS - Secreted
  Structures: 6Q5Z

Teretoxin Tan6.1 of 80 aas and 1 TMS.
  Example: Tan6.1 of Cinguloterebra anilis (Auger snail) (Triplostephanus anilis)
  Protein: P0DN51 - Teretoxin Tan6.1 - Terebra anilis (Auger snail) (Cinguloterebra anilis) - Secreted

Conotoxin of 82 aas and 1 TMS.
  Example: Conotoxin of Conus praecellens
  Protein: ATF27594.1 - conotoxin - Conus praecellens

Together, these records describe The Conotoxin-Teretoxin (C-T) Family (TC 8.B.37).